# homoserine dehydrogenase
KEGG ortholog K00003
Symbol: hom
EC: 1.1.1.3

Reactions catalysed
* L-Homoserine + NAD+ <=> L-Aspartate 4-semialdehyde + NADH + H+ (R01773)
* L-Homoserine + NADP+ <=> L-Aspartate 4-semialdehyde + NADPH + H+ (R01775)

Pathways
* Glycine, serine and threonine metabolism (map00260)
* Cysteine and methionine metabolism (map00270)
* Lysine biosynthesis (map00300)
* Metabolic pathways (map01100)
* Biosynthesis of secondary metabolites (map01110)
* Microbial metabolism in diverse environments (map01120)
* Biosynthesis of amino acids (map01230)

Modules
* Methionine biosynthesis, aspartate => homoserine => methionine (M00017)
* Threonine biosynthesis, aspartate => homoserine => threonine (M00018)

Functional classification
* Enzymes > 1. Oxidoreductases > 1.1  Acting on the CH-OH group of donors > 1.1.1  With NAD+ or NADP+ as acceptor > 1.1.1.3  homoserine dehydrogenase

Genes in model organisms
* Saccharomyces cerevisiae (budding yeast): HOM6
* Bacillus subtilis subsp. subtilis 168: hom
* Schizosaccharomyces pombe (fission yeast): hom6
* Mycobacterium tuberculosis H37Rv: thrA
* Pseudomonas aeruginosa PAO1: hom
* Synechocystis sp. PCC 6803: thrA

Cross-references
* COG: COG0460
* GO: 0004412

References
* Kim DH et al. Molecular and Enzymatic Features of Homoserine Dehydrogenase from Bacillus subtilis. J Microbiol Biotechnol 30:1905-1911 (2020) doi:10.4014/jmb.2004.04060
